ZC3H7B (zinc finger CCCH-type containing 7B)
Signalling relations curated in SPIKE. Organism: Homo sapiens.

Interacts with: EIF4G1 (IP) [PMID 15047801]; ATXN1 (Y2H) [PMID 16713569, 17145710]